sec31a (ZFIN:ZDB-GENE-020919-2)
Organism: Danio rerio
Type: Gene Ontology causal activity model

Annotated activities:
- sec31a acts causally upstream of or within digestive system development [PMID 22609279]
- sec31a acts causally upstream of or within liver development [PMID 22609279]
- sec31a acts causally upstream of or within endoplasmic reticulum organization [PMID 22609279]